Regulog: BirA - Lactobacillaceae
Species: Lactobacillaceae
Database: RegPrecise 3
Biological process: Biotin biosynthesis
Effector: Biotin
Regulator family: BirA
Regulator type: Transcription factor
Regulation mode: repressor
Genomes: Leuconostoc mesenteroides subsp. mesenteroides ATCC 8293 (4 genes); Oenococcus oeni PSU-1 (2 genes); Lactobacillus plantarum WCFS1 (4 genes); Pediococcus pentosaceus ATCC 25745 (2 genes); Lactobacillus fermentum IFO 3956 (2 genes); Lactobacillus salivarius subsp. salivarius UCC118 (1 genes); Lactobacillus reuteri JCM 1112 (2 genes)
Most common sites: TTAGTAAAC-(16)-GTTTACTAA, TTTGTTAAC-(16)-GGTAACATA, TTAGTTAAC-(16)-GTTAACAAA, ACAGTAACC-(16)-GGTTACTGT, ATTGTACAC-(16)-GGTTACATT, TTAGTTAAC-(16)-GTTAACTAA

Regulated gene orthologs, most conserved first:
- bioY (Substrate-specific component BioY of biotin ECF transporter): 7 of 7 genomes (LEUM_0516, OEOE_1597, lp_0336, PEPE_1637, LAF_0321, LSL_0074, LAR_0704)
- birA (Biotin biosynthesis repressor; Biotin-protein ligase (EC 6.3.4.15)): 6 of 7 genomes (LEUM_0518, OEOE_1596, lp_0337, PEPE_1636, LAF_0322, LAR_0705)
- yemC (Zinc finger protein): 2 of 7 genomes (LEUM_0517, lp_0338)
